SOCS5: innate immunity interactions
Curated in InnateDB. Organism: Homo sapiens.

APP interacts with SOCS5 (physical association). protein array, PMID 21832049
Complex of 3 interactors (physical interaction). anti tag coimmunoprecipitation, fibroblast, kidney, PMID 15590694
EGFR physically interacts with SOCS5 (physical interaction). anti tag coimmunoprecipitation, kidney cell line, PMID 15590694